Aromatic Acid Breakdown in Escherichia coli S88
Subsystem of iECS88_1305, a genome-scale metabolic model of Escherichia coli S88. It holds 1 reaction and 4 genes.

- Phenylacetic acid [extracellular space] <-> Phenylacetic acid [periplasm]. Phenylacetic acid transport via outer membrane porin, encoded by phoE or ompF or ompN or ompC.